Organism: Saccharomyces cerevisiae S288C
EC: 1.2.4.1
Location: Mitochondrion matrix
General function: Involved in catalytic activity
Specific function: The pyruvate dehydrogenase complex catalyzes the overall conversion of pyruvate to acetyl-CoA and CO(2)

Pathways:
Citric Acid Cycle 1434561204 (PW000970); Pyruvate metabolism (PW002447); TCA Cycle (PW002377); Butanoate metabolism (ec00650); Citrate cycle (TCA cycle) (ec00020); Glycolysis / Gluconeogenesis (ec00010); Pyruvate metabolism (ec00620); Valine, leucine and isoleucine biosynthesis (ec00290)

Reactions:
Pyruvic acid + Coenzyme A + NAD => Acetyl-CoA + Carbon dioxide + NADH
Pyruvic acid + Thiamine pyrophosphate => Carbon dioxide + 2-(a-Hydroxyethyl)thiamine diphosphate
2-(a-Hydroxyethyl)thiamine diphosphate + Lipoamide-E <=> Thiamine pyrophosphate + S-Acetyldihydrolipoamide-E
Coenzyme A + S-Acetyldihydrolipoamide-E <=> Acetyl-CoA + Dihydrolipoamide-E

Metabolites:
Coenzyme A; NAD; NADH; Pyruvic acid; Acetyl-CoA; Thiamine pyrophosphate; Carbon dioxide; 2-(a-Hydroxyethyl)thiamine diphosphate

Gene Ontology:
Function: catalytic activity
Process: metabolic process

References:
PMID 8433986, PMID 7813418, PMID 17322287, PMID 14562106

Protein: Pyruvate dehydrogenase E1 component subunit beta, mitochondrial (PDB1, YBR221C, UniProt P32473); also called Pyruvate dehydrogenase complex component E1 beta, PDHE1-B